Pathway figure: Syndrome of central hypothyroidism and macroorchidism: IGSF1 controls TRHR and FSHB expression by differential modulation of pituitary TGFB and Activin pathways
Paper: The syndrome of central hypothyroidism and macroorchidism: IGSF1 controls TRHR and FSHB expression by differential modulation of pituitary TGFβ and Activin pathways. Marta García, et al. Sci Rep. 2017;7:42937. PMC5338029, F5
Automatic matches of the figure's words to Homo sapiens gene names (unchecked): TRH, TGFB1, TRHR, SMAD2, SMAD3, IGSF1, SMAD4, TSHB, FSHB, FSHR
Automatic matches of the figure's words to Mus musculus gene names (unchecked): Trh, Tgfb1, Trhr, Smad2, Smad3, Igsf1, Smad4, Tshb, Fshb, Fshr

Caption: (A) In thyrotropes, TGFβ1 activates TGFβ receptors (TBRs) and stimulates Smad2/3 signaling cascade leading to repression of the TRHR gene, which reduces the TRH-TRHR signaling over the TSHB expression. IGSF1 (green symbols) represses TGFβ1 pathway, positively regulating TRHR expression and therefore enhancing TRH-TRHR signaling, TSHB synthesis and bioactivity (glycosylation) and TSH secretion from the pituitary. In the thyroid, TSH stimulates the TSHR and the synthesis of thyroid hormones (T4, T3) which exert a negative feedback over TSHB expression at the pituitary. IGSF1 deficiency (red symbols) reduces TSH synthesis and bioactivity, leading to central hypothyroidism. (B) In gonadotropes, activin A binds activin receptors (ActRs) and stimulates Smad2/3 pathway to increase FSHB transcription. FSH stimulates FSHR of Sertoli cells in testis, producing inhibin B, which exerts negative feedback over pituitary FSHB expression. IGSF1 (green symbols) inhibits activin A pathway, negatively regulating FSHB expression. IGSF1 is proposed here as a mediator of inhibin B-repressive effects on FSHB production (black double-arrow). IGSF1 deficiency (red symbols) leads to over-secretion of pituitary FSH, inducing proliferation of Sertoli cell mass (macroorchidism) and excess synthesis of Inhibin B which, however, seems unable to exert the negative feed-back over the synthesis of FSH at the pituitary, representing a state of resistance to Inhibin B. TRH: thyrotropin-releasing hormone, GnRH: gonadotropin-releasing hormone, TGFβ1: Transforming Growth Factor beta 1 protein, TBRs: TGFβ1 receptors, TRHR: thyrotropin-releasing hormone receptor, TSHB: thyrotropin beta subunit gene, TSHR: thyrotropin receptor, T4: thyroxine, T3: triiodothyronine, ActR: activin A receptors, FSHB: follicle-stimulating hormone beta, FSH: follicle-stimulating hormone, FSHR: follicle-stimulating hormone receptor.
